Reaction: (6Z,9Z,12Z,15Z,18Z)-tetracosapentaenoate [side 1] = (6Z,9Z,12Z,15Z,18Z)-tetracosapentaenoate [side 2]
Mass and charge balanced. Transport between compartments.

The same reaction in each source database:
- BiGG: Tetracosapentaenoic acid, n-6 [model boundary] = Tetracosapentaenoic acid, n-6 [extracellular]
- BiGG: Tetracosapentaenoic acid, n-6 [cytosol] = Tetracosapentaenoic acid, n-6 [extracellular]

Names: Tetracosapentaenoic acid, n-6 exchange; Fatty acid transport via diffusion

Source identifiers: BiGG EX_tetpent6_e, BiGG TETPENT6t
MetaNetX MNXR104791
